C1z-C5a:X-*:C1b+C2x+O7x-C1b+C2b+O5a; C7x-C6a:O7x+*-*+O6a:C2x+O6a-C2b+O6a; O7x-O5a:C7x-*:C1z-C5a
KEGG reaction class RC01906 (atom-type changes at the reaction centre, the different atoms and the matched atoms)

Substrate-product pairs
- 2-Maleylacetate / 4-Fluoromuconolactone

Reactions
- 4-Fluoromuconolactone + H2O <=> 2-Maleylacetate + Hydrofluoric acid (R08121)
